Organism: Rattus norvegicus
Source: PhosphoSitePlus regulatory sites

Modified sites with a known effect (1):
- T444 phosphorylation: EAIASYRtALKLKPD | domain TPR_11 | function: activity, induced; intracellular localization | note: modifies substrate specificity of OGT; induce AMPK activity | PMID 24563466

Protein: Ogt (O-linked N-acetylglucosamine (GlcNAc) transferase)
Protein type: EC 2.4.1.255; Glycan Metabolism - O-glycan biosynthesis; O-GlcNAc TRANSFERASE; Transferase
UniProt: P56558
